Automatic matches of the figure's words to Homo sapiens gene names (unchecked): EIF2A, ATF4, XBP1

Caption: The UPR signaling pathways. In eukaryotic cells, a large portion of the total proteome is synthesized within the ER. Newly synthesized proteins can then be transported to their final destination along the secretory pathway. Several physiological and pathological conditions can hamper normal protein folding within the ER, which in turn determines the accumulation of unfolded or misfolded proteins and UPR activation. UPR is controlled by three transducers: IRE1, ATF6α, and PERK. In normal conditions, the luminal IRE1, ATF6α, and PERK regions are associated to and kept in the inactive state by the ER-resident chaperone BIP/GRP78. Upon ER stress, BIP/GRP78 dissociates and enables UPR activation. ATF6 is transported from the ER to the Golgi, where it undergoes proteolytic cleavage by S1P/S2P proteases. The cytosolic ATF6 fragment (active ATF6α) is ultimately translocated into the nucleus where it acts as a transcription factor of genes required for ERAD and modulates XBP1 transcription). ER stress also activates PERK, which phosphorylates eIF2α to attenuate protein translation. In parallel, preferential ATF4 translation drives the expression of ER chaperones and other genes controlling autophagy, redox control and nutrient metabolism. Under severe ER stress, the PERK–ATF4 pathway controls the proapoptotic genes, including CHOP, which leads to programmed cell death. Once activated, IRE1 operates the alternative splicing of XBP1. The active XBP1(s) up-regulates, among others, genes encoding for ER chaperones, ERAD components and proteins involved in the lipid biosynthesis pathways.
Paper: The Endoplasmic Reticulum Unfolded Protein Response in Neurodegenerative Disorders and Its Potential Therapeutic Significance. Paolo Remondelli, et al. Front Mol Neurosci. 2017;10:187. PMC5472670, F1
Pathway figure: The UPR signaling pathways
